# Meromycoloyl-[acp Pks13]
KEGG compound C22874

[Properties]
  Formula: C5H8OSR(R1)

[Reactions]
  ATP + Meromycolic acid + Acyl-carrier protein <=> AMP + Diphosphate + Meromycoloyl-[acp Pks13] (R13274, EC 6.2.1.-)
  Meromycoloyl-[acp] + Very-long-chain alpha-carboxyacyl-CoA + alpha,alpha-Trehalose <=> Trehalose mycolic-beta-ketoester + CoA + CO2 + Acyl-carrier protein (R13275)

[Pathways]
  Mycolic acid biosynthesis (map00074)
  Metabolic pathways (map01100)
  Biosynthesis of secondary metabolites (map01110)

[Modules]
  Mycolic acid biosynthesis, meromycolic acid + alpha-carboxyacyl-CoA + trehalose => TMM => TDM/mAGP/GMM (M00887)

[Comment]
  Generic compound in reaction hierarchy
  S-R = acyl-carrier protein
  R1 = meromycolic chain

[Cross-references]
  PubChem: 497620226
